Pathway: peptidyl-diphthamide biosynthesis
Organism: Candida glabrata (strain ATCC 2001 / BCRC 20586 / JCM 3761 / NBRC 0622 / NRRL Y-65 / CBS 138) (Yeast) (Nakaseomyces glabratus)

Class: Protein modification

Member: NADH-cytochrome b5 reductase 1, gene CBR1 (CAGL0L00847g), UniProt Q6FLT3, EC 1.6.2.2
  2 Fe(III)-[cytochrome b5] + NADH = 2 Fe(II)-[cytochrome b5] + NAD(+) + H(+) [RHEA:46680]
  2 Fe(3+)-[Dph3] + NADH => 2 Fe(2+)-[Dph3] + NAD(+) + H(+) [RHEA:71231]
  Cofactors: FAD
  Location: Mitochondrion outer membrane; Single-pass membrane protein
  Function: NADH-dependent reductase for DPH3 and cytochrome b5. Required for the first step of diphthamide biosynthesis, a post-translational modification of histidine which occurs in elongation factor 2. DPH1 and DPH2 transfer a 3-amino-3-carboxypropyl (ACP) group from S-adenosyl-L-methionine (SAM) to a histidine residue, the reaction is assisted by a reduction system comprising DPH3 and a NADH-dependent reductase, predominantly CBR1. By reducing DPH3, also involved in the formation of the tRNA wobble base modification mcm5s 2U (5-methoxycarbonylmethyl-2-thiouridine), mediated by the elongator complex. The cytochrome b5/NADH cytochrome b5 reductase electron transfer system supports the catalytic activity of several sterol biosynthetic enzymes.
  Evidence for the pathway: by similarity
Member: 2-(3-amino-3-carboxypropyl)histidine synthase subunit 1, gene DPH1 (CAGL0G02761g), UniProt Q6FTG1, EC 2.5.1.108
  L-histidyl-[translation elongation factor 2] + S-adenosyl-L-methionine = 2-[(3S)-amino-3-carboxypropyl]-L-histidyl-[translation elongation factor 2] + S-methyl-5'-thioadenosine + H(+) [RHEA:36783]
  Cofactors: [4Fe-4S] cluster
  Location: Cytoplasm
  Function: Catalyzes the first step of diphthamide biosynthesis, a post-translational modification of histidine which occurs in elongation factor 2. DPH1 and DPH2 transfer a 3-amino-3-carboxypropyl (ACP) group from S-adenosyl-L-methionine (SAM) to a histidine residue, the reaction is assisted by a reduction system comprising DPH3 and a NADH-dependent reductase, predominantly CBR1.
Member: 2-(3-amino-3-carboxypropyl)histidine synthase subunit 2, gene DPH2 (CAGL0J04576g), UniProt Q6FPD9
  Cofactors: [4Fe-4S] cluster
  Location: Cytoplasm
  Function: Required for the first step of diphthamide biosynthesis, a post-translational modification of histidine which occurs in elongation factor 2. DPH1 and DPH2 transfer a 3-amino-3-carboxypropyl (ACP) group from S-adenosyl-L-methionine (SAM) to a histidine residue, the reaction is assisted by a reduction system comprising DPH3 and a NADH-dependent reductase, predominantly CBR1 (By similarity). Facilitates the reduction of the catalytic iron-sulfur cluster found in the DPH1 subunit (By similarity).
  Evidence for the pathway: by similarity
Member: Diphthamide biosynthesis protein 3, gene DPH3 (CAGL0A04499g), UniProt Q6FXS6
  [3Fe-4S](1+)-[protein] + Fe(2+)-[Dph3] = [3Fe-4S](0)-[protein] + Fe(3+)-[Dph3] [RHEA:71235]
  2 [3Fe-4S](0)-[protein] + 2 Fe(2+)-[Dph3] + NADH = 2 [4Fe-4S](1+)-[protein] + 2 [Dph3] + NAD(+) + H(+) [RHEA:71239]
  Cofactors: Fe(2+)
  Location: Cytoplasm. Nucleus
  Function: Required for the first step of diphthamide biosynthesis, a post-translational modification of histidine which occurs in elongation factor 2. DPH1 and DPH2 transfer a 3-amino-3-carboxypropyl (ACP) group from S-adenosyl-L-methionine (SAM) to a histidine residue, the reaction is assisted by a reduction system comprising KTI11/DPH3 and a NADH-dependent reductase, predominantly CBR1. Acts as an electron donor to reduce the Fe-S cluster in DPH1-DPH2 keeping the [4Fe-4S] clusters in the active and reduced state. Restores iron to DPH1-DPH2 iron-sulfur clusters which have degraded from [4Fe-4S] to [3Fe-4S] by donating an iron atom to reform [4Fe-4S] clusters, in a manner dependent on the presence of elongation factor 2 and SAM. Associates with the elongator complex and is required for tRNA Wobble base modifications mediated by the elongator complex. The elongator complex is required for multiple tRNA modifications, including mcm5U (5-methoxycarbonylmethyl uridine), mcm5s 2U (5-methoxycarbonylmethyl-2-thiouridine), and ncm5U (5-carbamoylmethyl uridine).
  Evidence for the pathway: by similarity
Member: Diphthamide biosynthesis protein 4, gene DPH4 (CAGL0C04565g), UniProt Q6FWM1
  Location: Cytoplasm. Nucleus
  Function: Required for the first step of diphthamide biosynthesis, the transfer of 3-amino-3-carboxypropyl from S-adenosyl-L-methionine to a histidine residue. Diphthamide is a post-translational modification of histidine which occurs in elongation factor 2 (By similarity).
Member: Diphthine methyl ester synthase, gene DPH5 (CAGL0B04961g), UniProt Q6FXK9, EC 2.1.1.314
  2-[(3S)-amino-3-carboxypropyl]-L-histidyl-[translation elongation factor 2] + 4 S-adenosyl-L-methionine = diphthine methyl ester-[translation elongation factor 2] + 4 S-adenosyl-L-homocysteine + 3 H(+) [RHEA:42652]
  Location: Cytoplasm
